Organism: Homo sapiens
Source: PhosphoSitePlus regulatory sites

Modified sites with a known effect (1):
- S642 phosphorylation: SSVQRTHsLPVHSSP | function: molecular association, regulation | protein binding: 14-3-3 beta (induced) | note: mutation of this site prevents 14-3-3 binding (pan-14-3-3 antibody) | PMID 21725060

Protein: SAMD4B (sterile alpha motif domain containing 4B)
Protein type: Unknown function
UniProt: Q5PRF9
